MNXR194272: reaction in the MetaNetX namespace

Reaction: PMF [side 1] + L-leucyl-L-proline [side 1] = PMF [side 2] + L-leucyl-L-proline [side 2]
Mass and charge balanced. Transport between compartments.

The same reaction in each source database:
- Rhea 64424: L-leucyl-L-proline(out) + H(+)(out) = L-leucyl-L-proline(in) + H(+)(in)
